# Tiglyl tiglate
KEGG compound C08546
Also called: (E)-2-Methylcrotonic acid (E)-2-methyl-2-butenyl ester

Properties:
  Formula: C10H16O2
  Exact mass: 168.1150
  Mol weight: 168.23

Classification:
  Lipids > FA  Fatty acyls > FA07 Fatty esters > FA0701 Wax monoesters

Cross-references:
  CAS: 72845-40-0
  PubChem: 10739
  ChEBI: 9594
  LIPIDMAPS: LMFA07011026
  KNApSAcK: C00001324
  NIKKAJI: J246.163C
